Pathway figure: Hypothetical molecular relationships of LmPrx6 (Prx6 of Locust migratoria) in ISP in an adult female: Female adults sense the short photoperiod (SP) and cause enhanced LmPrx6 that inhibits ROS
Paper: The Function of LmPrx6 in Diapause Regulation in Locusta migratoria Through the Insulin Signaling Pathway. Jun Chen, et al. Insects. 2020 Nov;11(11):763. PMC7694527, Figure 1
Candidate Homo sapiens genes, from OCR of the figure and alias matching: PTPN1, FOXO6, FOXO1, FOXO3, FOXO4, AKT2, AKT3, AKT1, PCK2

Caption: The hypothetical molecular relationships of LmPrx6 (Prx6 of Locust migratoria) in ISP in an adult female: Female adults sense the short photoperiod (SP) and cause enhanced LmPrx6 that inhibits ROS. The reduction of ROS leads to the phosphorylation of PTP1B. The phosphorylated LmPTP1B inhibits IR, which could phosphorylate AKT. The attenuation of AKT leads to the dephosphorylation of FOXO. Then, the dephosphorylated FOXO transfers to the nucleus to induce the expression of genes of stress tolerance (catalase and Mn-SOD) and genes of storage of energy reserves (phosphoenolpyruvate carboxy kinase (PEPCK) and glycogen synthase).
